Diquat
Taeniopygia guttata, Comparative Toxicogenomics Database, MeSH D004178

Diquat results in decreased expression of:
- SLC7A11 (PMID 27988976)
